Pathway figure: New Therapeutic Strategies for Adult Acute Myeloid Leukemia
Paper: New Therapeutic Strategies for Adult Acute Myeloid Leukemia. Hiroto Ishii, et al. Cancers (Basel). 2022 Jun;14(11):2806. PMC9179253, F2
Candidate Homo sapiens genes, from OCR of the figure and alias matching: FLT3, MTOR, FGF2, FGFR1

Caption: The mechanism of resistance to FLT3 inhibitors. The FLT3 signaling pathway is activated by dimerization and auto-phosphorylation of the FLT3 receptor, which subsequently activates TKD, then PI3/AKT/mTOR signaling, JAK/STAT signaling, and RAS/MAPK signaling to promote cell survival, proliferation, and differentiation. FLT3 inhibitors bind to the FLT3 receptor and block this signaling pathway; however, FLT3 ligand competes with the receptor binding, and fibroblast growth factor 2 (FGF2) promotes signaling from another receptor via fibroblast growth factor receptor 1 (FGFR1). Clones other than AML that proliferate in an FLT3-dependent manner may arise as a result of selective pressure by FLT3 inhibitors or clonal evolution during FLT3 inhibitor treatment. TKD mutations (lightning sign) or RAS/MAPK signaling-related genes mutations (lightnign sign) allow cells to survive without upstream signaling, and thus, become drug-resistant. Some acquired TKD mutations also inhibit the binding of FLT3 inhibitors to their receptors. The binding of plasma proteins, such as Acid-glycoprotein, to FLT3 inhibitors is also known to attenuate the effect of the inhibitors.
